Category: Nuclear membrane;Nucleoplasm
Organism: Homo sapiens
Source: HPA subcellular, main location

Members (53):
- AK9, ATP6V1B1, BLTP3A, BRIP1, CLK1, CPNE1, CREB3L4, DBX2, DCTN5, DTX2, EOGT, FZR1, GTF3C3, HMGA1, HS6ST3, INPP4A, IPO5, KCNC1, KIAA1586, KLHDC2, LRR1, MAD1L1, MINDY3, MRTO4, NUP35, NUP50, PIK3C2B, POM121, POM121C, POMZP3, QRICH2, RADIL, RAMP1, RETREG3, RFX7, SAMD15, SCAI, SHPRH, SNAPC4, SYNE1, TAF3, TFDP3, TIGD3, TMEM175, XPO1, ZBTB41, ZC3HC1, ZNF124, ZNF213, ZNF292
- ZNF383, ZNF398, ZNF749